Developmental regulation (Apoptosis - one of the ways to control development)
Signalling relations curated in SPIKE. Organism: Homo sapiens.
Six1 controls inner ear development by
regulating cell death and proliferation as well as by
establishing otic vesicle patterning.

- Upstream: SIX1 activates (+) Developmental regulation [Ozaki 2004, PMID 14695375]